Compound: 5F-MDMB-PINACA
KEGG compound C22801
Also called: Methyl 2-[1-(5-fluoropentyl)-1H-indazole-3-carboxamido]-3,3-dimethylbutanoate

[Properties]
- Formula: C20H28FN3O3
- Exact mass: 377.2115
- Mol weight: 377.45

[Classification]
- Narcotics and psychotropics in Japan [br08308.html] > Narcotics by Cabinet Order Article 1 (163 substances)

[Cross-references]
- CAS: 1715016-75-3
- PubChem: 497620156
